Zur regulon
Listeria seeligeri serovar 1/2b str. SLCC3954, RegPrecise 3

Biological process: Zinc homeostasis
Effector: Zinc ion, (Zn2+)
Regulator family: FUR
Regulator locus tag: lse_1363
Regulog: Zur - Listeriaceae
Regulator type: Transcription factor
Regulation mode: repressor
Size: 8 genes in 4 operons
Method: comparative genomics reconstruction; positions are relative to the first gene's start codon

Regulated operons:
Operon znuC2-znuB2-zur
  Site: TAATTCGAAGTTATTACGATTTA at -88 (score 6.2)
  znuC2 (lse_1365): Zinc ABC transporter, ATP-binding protein ZnuC
  znuB2 (lse_1364): Zinc ABC transporter, inner membrane permease protein ZnuB
  zur (lse_1363): Zinc homeostasis transcriptional regulator Zur, Fur family
Operon znuA2
  Sites: TAAATCGTAATTACTACGATTGG at -69 (score 6.1); TAAACAAGAACAATTTCGATTTA at -37 (score 5.3)
  znuA2 (lse_1639): Zinc ABC transporter, periplasmic-binding protein ZnuA
Operon znuA-znuC-znuB
  Sites: CAAATAAGAATGATTACGTTTTG at -96 (score 5.7); TAAATCGTAATCATTACGAAAAG at -32 (score 6)
  znuA (lse_0133): Zinc ABC transporter, periplasmic-binding protein ZnuA
  znuC (lse_0134): Zinc ABC transporter, ATP-binding protein ZnuC
  znuB (lse_0135): Zinc ABC transporter, inner membrane permease protein ZnuB
Operon rpsN2
  Site: TAAATCGGAATTATTACTATTTA at -38 (score 6.5)
  rpsN2 (lse_1865): SSU ribosomal protein S14p
